pol II open pre-initiation complex (pol II open pre-initiation complex [nucleoplasm])
Signalling relations curated in SPIKE. Organism: Homo sapiens.
Generated from Reactome pol_II_open_pre_initiation_complex__nucleoplasm_1. Matched to Reactome RNA Polymearse II:NTP:TFIIF complex [nucleoplasm]. Matched to Reactome Pol II Initiation complex with phosphodiester-PPi intermediate [nucleoplasm]. Matched to Reactome pol II transcription complex [nucleoplasm]. Matched to Reactome pol II transcription complex containing 3 Nucleotide long transcript [nucleoplasm]. Matched to Reactome pol II transcription complex containing 4 nucleotide long transcript [nucleoplasm]. Matched to Reactome pol II transcription complex containing 9 nucleotide long transcript [nucleoplasm]. Matched to Reactome pol II transcription complex containing 11 nucleotide long transcript [nucleoplasm]. Matched to Reactome Pol II transcription complex containing transcript to +30 [nucleoplasm]

- Complex with members: TFIIE, RNA Polymerase II (unphosphorylated):TFIIF complex, GTF2B, TFIIH, TFIIA